Operon: Glucuronate Pathway Inactivation (SMP0002275, PW002343)

Organism: Escherichia coli
Category: Protein Pathway / Gene Regulatory; Cellular Response

Description:
The glucuronate pathway operon is a bicistronic operon consisting of the genes uxuA and uxuB. The transcription of this operon is activated by CRP-cAMP DNA-binding transcriptional dual regulator binding to -57.5 or -142.5 bp off the promoter. The transcription of the operon can be repressed by multiple means: -UxuR (UxuR DNA-binding transcriptional repressor) binding -159.5 or -53.5 off the promoter -ExuR (ExuR DNA-binding transcriptional repressor) binding to -159.5 or -53.5 off the promoter -OxyR (OxyR DNA-binding transcriptional dual regulator) binding to -54 or -32 off the promoter

Proteins:
Hydrogen peroxide-inducible genes activator (oxyR, P0ACQ4)

Reactions:
1. Hydrogen peroxide-inducible genes activator (oxyR) => Hydrogen peroxide-inducible genes activator (oxyR) (the change is not specified)

References:
PMID 15516583, PMID 3083215, PMID 14529615, PMID 8550444, PMID 8892825, PMID 6281232, PMID 3929016, PMID 7007313, PMID 11115104, PMID 11443091, PMID 15520470, PMID 2511419, PMID 2471187, PMID 2551682, PMID 6280141, PMID 6280140, PMID 9278503, PMID 7610040, PMID 16738553